# Succinate dehydrogenase [ubiquinone] flavoprotein subunit 2, mitochondrial (YJL045W, UniProt P47052); also called Flavoprotein subunit of complex II, FP, SDH1b

Organism: Saccharomyces cerevisiae S288C
EC: 1.3.5.1
Location: Mitochondrion inner membrane; Peripheral membrane protein; Matrix side
General function: Involved in electron carrier activity
Specific function: Probable minor catalytic subunit of succinate dehydrogenase (SDH) that is involved in complex II of the mitochondrial electron transport chain and is responsible for transferring electrons from succinate to ubiquinone (coenzyme Q). Probably forms a catalytic dimer with SDH2. Electrons flow from succinate to the FAD bound to the catalytic subunit, and sequentially through the iron-sulfur clusters bound to SDH2 and enter the membrane dimer formed by SDH3 and SDH4

## Pathways
Oxidative phosphorylation (PW002461); Citrate cycle (TCA cycle) (ec00020); Oxidative phosphorylation (ec00190)

## Metabolites
Ubiquinone Q1; Fumaric acid; Succinic acid; ubiquinol

## Gene Ontology
Function: catalytic activity; oxidoreductase activity, acting on the CH-CH group of donors; binding; nucleoside binding; purine nucleoside binding; adenyl nucleotide binding; FAD or FADH2 binding; oxidoreductase activity; electron carrier activity
Process: acetyl-CoA catabolic process; tricarboxylic acid cycle; metabolic process; generation of precursor metabolites and energy; cellular metabolic process; electron transport chain; oxidation reduction; cofactor metabolic process; coenzyme metabolic process; acetyl-CoA metabolic process

## References
PMID 8641269, PMID 9730279